exo-(1->4)-alpha-D-glucan lyase
EC 4.2.2.13
Class: Lyases > Carbon-oxygen lyases > Acting on polysaccharides
Systematic name: (1->4)-alpha-D-glucan exo-4-lyase (1,5-anhydro-D-fructose-forming)
Also called: alpha-(1->4)-glucan 1,5-anhydro-D-fructose eliminase; alpha-1,4-glucan exo-lyase; alpha-1,4-glucan lyase; GLase

## Reaction
linear alpha-glucan = (n-1) 1,5-anhydro-D-fructose + D-glucose

## Substrates
linear alpha-glucan

## Products
(n-1) 1,5-anhydro-D-fructose; D-glucose

## Comment
The enzyme catalyses the sequential degradation of (1->4)-alpha-D-glucans from the non-reducing end with the release of 1,5-anhydro-D-fructose. Thus, for an alpha-glucan containing n (1->4)-linked glucose units, the final products are 1 glucose plus (n-1) 1,5-anhydro-D-fructose. Maltose, maltosaccharides and amylose are all completely degraded. It does not degrade (1->6)-alpha-glucosidic bonds and thus the degradation of a branched glucan, such as amylopectin or glycogen, will result in the formation of 1,5-anhydro-D-fructose plus a limit dextrin. Other enzymes involved in the anhydrofructose pathway are EC 4.2.1.110 (aldos-2-ulose dehydratase), EC 4.2.1.111 (1,5-anhydro-D-fructose dehydratase) and EC 5.3.2.7 (ascopyrone tautomerase).

## History
EC 4.2.2.13 created 1999

## References
Yu S et al. Alpha-1,4-glucan lyase, a new class of starch/glycogen degrading enzyme. I. Efficient purification and characterization from red seaweeds. Biochim Biophys Acta 1156:313-20 (1993) PMID:8461323
Yu S and Pedersen M. Alpha-1,4-glucan lyase, a new class of starch/glycogen-degrading enzyme. II. Subcellular localization and partial amino-acid sequence. Planta 191:137-42 (1993) PMID:7763826
Yu S et al. alpha-1,4-Glucan lyase, a new class of starch/glycogen degrading enzyme. III. Substrate specificity, mode of action, and cleavage mechanism. Biochim Biophys Acta 1244:1-9 (1995) PMID:7766642
Yu S et al. Efficient purification, characterization and partial amino acid sequencing of two alpha-1,4-glucan lyases from fungi. Biochim Biophys Acta 1339:311-20 (1997) PMID:9187252
Yu S et al. alpha-1,4-glucan lyases producing 1,5-anhydro-D-fructose from starch and glycogen have sequence similarity to alpha-glucosidases. Biochim Biophys Acta 1433:1-15 (1999) PMID:10446355
Lee SS et al. alpha-1,4-Glucan lyase performs a trans-elimination via a nucleophilic displacement followed by a syn-elimination. J Am Chem Soc 124:4948-9 (2002) PMID:11982345
Lee SS et al. Detailed dissection of a new mechanism for glycoside cleavage: alpha-1,4-glucan lyase. Biochemistry 42:13081-90 (2003) PMID:14596624
